Pharmacogenetics of Osteoporosis: A Pathway Analysis of the Genetic Influence on the Effects of Antiresorptive Drugs
Pharmacogenetics of Osteoporosis: A Pathway Analysis of the Genetic Influence on the Effects of Antiresorptive Drugs. Álvaro del Real, et al. Pharmaceutics. 2022 Apr;14(4):776. PMC9032991, F8

Genes and enzymes associated with antiresorptive drug response in the present study and their relationship with osteoblast and osteoclast activity.

Automatic matches of the figure's words to Homo sapiens gene names (unchecked): PDSS1, CYP19A1, CYP1A1, PGGT1B, FNTA, FNTB, FDPS
